# BCDX2 complex
Organism: Homo sapiens
Complex Portal accession: CPX-2363
Also called: Rad51B-Rad51C-Rad51D-XRCC2 complex

Functions during fork protection by restraining fork progression, driving reversed replication fork formation, presumably by assisting the central recombinase RAD51 (Q06609). It may also assist DNA translocases and RAD51 in driving parental strand reannealing. BCDX2 stimulates the nucleation and extension of RAD51 filaments,, essential for recombinational DNA repair in reactions that depend on the coupled ATPase activities of RAD51B and RAD51C. The complex binds to the intersection of the four duplex arms of the Holliday junction and to junction of replication forks and appears to be active downstream of BRCA2 recruitment and upstream of RAD51 recruitment.

Properties: RAD51C-RAD51D-XRCC2 assemble in a nucleoprotein filament formed by the stacking of the RecA-like folds and nucleotides bridging subunit interfaces with the linker and helix that tethers the n-terminal domain to the RecA-like fold of each subunit in trans making key contacts with the adjacent subunit. RAD51B is highly dynamic.

Gene Ontology: Rad51B-Rad51C-Rad51D-XRCC2 complex (GO:0033063); four-way junction DNA binding (GO:0000400); replication fork (GO:0005657); single-stranded DNA binding (GO:0003697); ATP hydrolysis activity (GO:0016887); supramolecular fiber organization (GO:0097435)

Components:
1. RAD51B (DNA repair protein RAD51 homolog 2, UniProt O15315)
2. RAD51C (DNA repair protein RAD51 homolog 3, UniProt O43502)
3. XRCC2 (DNA repair protein XRCC2, UniProt O43543)
4. RAD51D (DNA repair protein RAD51 homolog 4, UniProt O75771)

Disease: Fanconi anemia (FA) is a hereditary DNA repair disorder characterized by progressive pancytopenia with bone marrow failure, variable congenital malformations and predisposition to develop hematological or solid tumors. [ Orphanet : 84 ]; Breast carcinoma that has developed in relatives of patients with history of breast carcinoma. [ NCIT : P378 ]
Reactome: R-HSA-5685316
PDB structures: 8faz, 8ouy
EMDB maps: EMD-28961, EMD-17205
hu.MAP: huMAP3_03417.1
Evidence: physical interaction evidence used in manual assertion (ECO:0000353); intact:EBI-9248539
References: PMID 32669601, PMID 23149936, PMID 37344587